# FAM156A
Organism: Homo sapiens
Identifier: Q8NDB6
Protein name: Protein FAM156A/FAM156B

Regulation collected from pathway and interaction resources:
AR (Androgen receptor) regulates transcription of FAM156A [HTRIdb; PMID 20610535]
Binding partners, no direction known: MAGEA11 [HPRD, SPIKE; PMID 16189514]

Intercellular roles and location: intracellular, transmembrane